SBML model, repository sybila/biodivine-boolean-models: IL-6 Signalling (part 3 of 3)

Publication: PMID 21968890

The pro-inflammatory cytokines interleukin 1 (IL-1) and 6 (IL-6) are crucially involved in the regulation of a multitude of physiological processes, in particular coordinating the immune response upon bacterial infection and tissue injury. Both interleukins induce complex signalling cascades and trigger the production of mitogenic, pro-proliferative, anti-apoptotic, chemotactic, and pro-angiogenic factors thereby affecting the delicate balance between regenerationvs. invasive growth, tumourigenesis and metastasis. Moreover, several links to insulin resistance have been found within their associated signalling networks. Focusing on this from a systems biology perspective, we introduce comprehensive large-scale network models of IL-1 and IL-6 signalling which are based on a logical modelling approach and reflect the current biological knowledge. Theoretical network analysis enabled us to uncover general topological features and to make testable predictions on the stimulus-response behaviour of the networks. In this context, non-intuitive network-wide species dependencies as well as structures of regulatory feedback and feed-forward mechanisms could be characterised. By integrating high-throughput phosphoproteomic data from primary human hepatocytes we optimised the model structures to obtain models with high prediction accuracy for hepatocytes. Our model-based data analysis, for instance, suggested model modifications regarding (i) Akt contribution to IL-1-stimulated p38 MAPK activation and (ii) insignificant p38 MAPK activation in response to IL-6. In light of the presented results and in conjunction with the detailed model documentations, both models hold great potential for theoretical studies and practical applications.

- bad [cytosol]: symbol S_83; initial 0; levels 0-1. BCL2-associated agonist of cell death [Homo sapiens (human)]
- gsk3 [cytosol]: symbol S_84; initial 0; levels 0-1. Glycogen synthase kinase 3 [Homo sapiens(human)] ?/? (species refers to both currently known isoforms)

Logical rules
- dum_cebp_saa [cytosol]: level 1 if S_21 = 1 or S_60 = 1; otherwise 0
   inputs: cebpd [cytosol] (activates), cebpb [cytosol] (activates)
   Cebpb and Cepbd can each activate dum_cebp_saa [1].
- gp80s_a [cytosol]: level 1 if S_50 = 1 and not (S_8 = 1); otherwise 0
   inputs: gp130s [cytosol] (inhibits), il6 [extracellular] (activates)
   IL6 activates gp80s_a. Gp130s is a negative regulator of gp80s_a and is dominant over IL6 [1].
- mtorc1 [cytosol]: level 1 if S_33 = 1; otherwise 0
   inputs: mtor [extracellular] (activates)
   mTOR activates mtorc1 [1].
- erk12 [cytosol]: level 1 if S_28 = 1; otherwise 0
   inputs: mek1 [cytosol] (activates)
   Mek1 activates erk12 [1].
- ras [cytosol]: level 1 if S_39 = 1 and not (S_53 = 1); otherwise 0
   inputs: grb2_sos [cytosol] (activates), ras_gap [cytosol] (inhibits)
   Grb2_sos activates Ras, while ras_gap inhibits Ras and is dominant over grb2_sos [1].
- gp130s [cytosol]: level 1 if not (S_15 = 1 or S_66 = 1) or not (S_66 = 1 or S_15 = 1); otherwise 0
   inputs: mk2 [cytosol] (inhibits), camk24 [cytosol] (inhibits)
   MK2 and camk24 are both inhibitors of gp130s [1].
- pro_hgf [cytosol]: level 1 if S_60 = 1 or S_21 = 1; otherwise 0
   inputs: cebpd [cytosol] (activates), cebpb [cytosol] (activates)
   CEBPB or CEBPD can each activate pro_hgf [1].
- tdum_socs1_vav [cytosol]: level 1 if S_57 = 1; otherwise 0
   inputs: socs1 [cytosol] (activates)
   Socs1 activates tdum_socs1_vav [1].
- mekk1 [cytosol]: level 1 if S_71 = 1; otherwise 0
   inputs: rac1 [cytosol] (activates)
   Rac1 activates Mekk1 [1].
- irs1_ps [cytosol]: level 1 if S_6 = 1 or S_25 = 1; otherwise 0
   inputs: erk12 [cytosol] (activates), pkcd [cytosol] (activates)
   ERK12 and pckd can each independently activate irs1_ps [1].
- tdum_socs3_shp2 [cytosol]: level 1 if S_44 = 1; otherwise 0
   inputs: socs3 [cytosol] (activates)
   SOCS3 activates tdum_socs3_shp2 [1].
- a2m_gfbg [cytosol]: level 1 if S_38 = 1 and not (S_86 = 1); otherwise 0
   inputs: stat3_ta [cytosol] (activates), nfkb [extracellular] (inhibits)
   Stat3_ta activates a2m_gfbg, while nfkb deactivates s2m_gfbg and is dominant over Stat3_ta [1].
- camk24 [cytosol]: level 1 if S_64 = 1; otherwise 0
   inputs: cam_ca [cytosol] (activates)
   Cam_ca activates camk24 [1].
- dum_gp80_a_il6rc [cytosol]: level 1 if S_2 = 1 or S_76 = 1; otherwise 0
   inputs: gp80m_a [cytosol] (activates), gp80s_a [cytosol] (activates)
   Gp80m_a or gp80s_a can each independently activate dum_gp80_a_il6rc [1].
- mek4 [cytosol]: level 1 if S_11 = 1; otherwise 0
   inputs: mekk1 [cytosol] (activates)
   Mekk1 activates mek4 [1].
- junb [cytosol]: level 1 if S_38 = 1; otherwise 0
   inputs: stat3_ta [cytosol] (activates)
   Stat3_ta is an activator of junb [1].
- vav [cytosol]: level 1 if S_48 = 1 and not (S_57 = 1); otherwise 0
   inputs: dum_il6rc_p_or_grb2_vav [cytosol] (activates), socs1 [cytosol] (inhibits)
   Dum_il6rc_p_or_grb2_vav is activated by vav and inhibited by SOCS1 [1].
- stat3_py [cytosol]: level 1 if S_24 = 1 and S_74 = 1 and not (S_43 = 1 or S_32 = 1 or S_72 = 1); otherwise 0
   inputs: shp2 [cytosol] (inhibits), shp2_a [cytosol] (inhibits), cyt_ptpe [extracellular] (inhibits), il6rc_p [cytosol] (activates), jak1 [cytosol] (activates)
   IL6rc_p and JAK1 are both required to activate stat3_py. Cyt_ptpe, SHP2, and SHP2_a are all inhibitors of stat3_py and are dominant over the activators [1].
- cebpd [cytosol]: level 1 if S_38 = 1; otherwise 0
   inputs: stat3_ta [cytosol] (activates)
   Stat3_ta activates cebpd [1].
- var_app [cytosol]: level 1 if S_21 = 1 or S_60 = 1; otherwise 0
   inputs: cebpd [cytosol] (activates), cebpb [cytosol] (activates)
   CEBPB or CEBPD can each independently activate var_app [1].
- il6rc [cytosol]: level 1 if S_82 = 1 and S_16 = 1; otherwise 0
   inputs: gp130m [extracellular] (activates), dum_gp80_a_il6rc [cytosol] (activates)
   Gp130m and dum_gp80_a_il6rc are both required for activation of il6rc [1].
- il6rc_p [cytosol]: level 1 if S_23 = 1 and S_74 = 1 and not (S_72 = 1 or S_32 = 1); otherwise 0
   inputs: shp2 [cytosol] (inhibits), il6rc [cytosol] (activates), shp2_a [cytosol] (inhibits), jak1 [cytosol] (activates)
   IL6rc and jak1 are both required to activate il6rc_p. Shp2 and shp2_a are both inhibitors of il6rc_p and are both dominant over the activators [1].
- pkcd [cytosol]: level 1 if S_17 = 1; otherwise 0
   inputs: mek4 [cytosol] (activates)
   MEK4 activates PCKD [1].
- tdum_shp2_stat3_py [cytosol]: level 1 if S_72 = 1 or S_32 = 1; otherwise 0
   inputs: shp2 [cytosol] (activates), shp2_a [cytosol] (activates)
   Shp2 and shp2_a can each independently activate tdum_shp2_stat3_py [1].
- mek6 [cytosol]: level 1 if S_24 = 1; otherwise 0
   inputs: il6rc_p [cytosol] (activates)
   IL-6rc_p activated mek6 [1].
- mek1 [cytosol]: level 1 if S_77 = 1; otherwise 0
   inputs: raf1 [cytosol] (activates)
   Raf1 is activates MEK1 [1].
- plcg [cytosol]: level 1 if S_79 = 1; otherwise 0
   inputs: gab1_mem_p [cytosol] (activates)
   Gab1_mem_p activates PLCg [1].
- pro_proliferative [cytosol]: level 1 if S_6 = 1 or S_55 = 1 or S_15 = 1 or S_38 = 1 or not (S_6 = 1 or S_55 = 1 or S_60 = 1 or S_15 = 1 or S_38 = 1 or S_73 = 1); otherwise 0
   inputs: erk12 [cytosol] (activates), p70s6k [cytosol] (activates), cebpb [cytosol] (inhibits), camk24 [cytosol] (activates), stat3_ta [cytosol] (activates), fkhr [cytosol] (inhibits)
   CAMK24, ERK12, p70s6k, and stat3_ta are all positive regulators of pro_proliferative and each are individually sufficient to activate pro_proliferative. FKHR and CEBPB are both negative regulators of pro_proliferative. CEBPB is not dominant over any activators, while FKHR are dominant over all positive regulators [1].
- shp2 [cytosol]: level 1 if S_24 = 1 and S_74 = 1 and not (S_44 = 1 or S_78 = 1 or S_85 = 1); otherwise 0
   inputs: socs3 [cytosol] (inhibits), ros [extracellular] (inhibits), il6rc_p [cytosol] (activates), sirp1a [extracellular] (inhibits), jak1 [cytosol] (activates)
   IL6rc_p and jak1 are both required for activation of SHP2. SOCS3 is a negative regulator of SHP2 and is dominant over the positive regulators [1].
- anti_apoptotic [cytosol]: level 1 if S_38 = 1 and not (S_63 = 1 or S_83 = 1 or S_84 = 1); otherwise 0
   inputs: bad [cytosol] (inhibits), gsk3 [cytosol] (inhibits), stat3_ta [cytosol] (activates), casp9 [cytosol] (inhibits)
   STAT3_ta activates anti_apoptotic. Bad, Casp9, and gsk3 are all negative regulators of anti_apoptotic and are dominant over the activators [1].
- tdum_shp2_stat1_py [cytosol]: level 1 if S_72 = 1 or S_32 = 1; otherwise 0
   inputs: shp2 [cytosol] (activates), shp2_a [cytosol] (activates)
   Shp2 or shp2_a can each individually activate tdum_shp2_stat1_py [1].
- ir [cytosol]: level 1 if not (S_44 = 1 or S_57 = 1) or not (S_44 = 1 or S_57 = 1); otherwise 0
   inputs: socs3 [cytosol] (inhibits), socs1 [cytosol] (inhibits)
   SOCS1 and SOCS3 are both negative regulators of IR [1].
- saa [cytosol]: level 1 if S_1 = 1 and S_38 = 1 and S_86 = 1; otherwise 0
   inputs: dum_cebp_saa [cytosol] (activates), stat3_ta [cytosol] (activates), nfkb [extracellular] (activates)
   Nfkb, dum_cebp_saa, and stat3_ta are all required for saa activation [1].
- stat3_ta [cytosol]: level 1 if S_47 = 1 and S_20 = 1 and not (S_61 = 1 or S_4 = 1); otherwise 0
   inputs: pias3 [extracellular] (inhibits), stat3_py [cytosol] (activates), slim [extracellular] (inhibits), dum_mtorc1_or_pkcd_stat3_ta [cytosol] (activates)
   Stat3_ta is activated by the joint activity of dum_mtorc1_or_pkcd_stat3_ta and stat3_py. Pias3 and slim are each negative regulators of stat3_ta and are both dominant over the activators [1].
- grb2_sos [cytosol]: level 1 if S_24 = 1 or S_32 = 1; otherwise 0
   inputs: shp2 [cytosol] (activates), il6rc_p [cytosol] (activates)
   SHP2 and il6rc_p can each independently activate grb2_sos [1].
- p38 [cytosol]: level 1 if S_27 = 1; otherwise 0
   inputs: mek6 [cytosol] (activates)
   MEK6 activates p38 [1].
- ip3 [cytosol]: level 1 if S_30 = 1; otherwise 0
   inputs: plcg [cytosol] (activates)
   PLCg activates IP3 [1].
- stat1_py [cytosol]: level 1 if S_24 = 1 and S_74 = 1 and not (S_32 = 1 or S_43 = 1 or S_72 = 1); otherwise 0
   inputs: shp2 [cytosol] (inhibits), shp2_a [cytosol] (inhibits), il6rc_p [cytosol] (activates), cyt_ptpe [extracellular] (inhibits), jak1 [cytosol] (activates)
   IL6rc_p and Jak1 are both required to activate stat1_py. SHP2, SHP2_a, and cyt_ptpe are all inhibitors of stat1_py and are dominant over the activators [1].
- socs3 [cytosol]: level 1 if S_6 = 1 or S_86 = 1 or S_38 = 1 or S_40 = 1; otherwise 0
   inputs: erk12 [cytosol] (activates), stat3_ta [cytosol] (activates), p38 [cytosol] (activates), nfkb [extracellular] (activates)
   ERK12, NFKB, p38, and stat3_ta are all positive regulators of SOCS3 and each are efficient to activate SOCS3 [1].
- dum_pkcd_camk24_stat1_ta [cytosol]: level 1 if S_15 = 1 or S_25 = 1; otherwise 0
   inputs: pkcd [cytosol] (activates), camk24 [cytosol] (activates)
   Camk24 or pkcd can each independently activate dum_pkcd_camk24_stat1_ta [1].
- dum_mtorc1_or_pkcd_stat3_ta [cytosol]: level 1 if S_3 = 1 or S_25 = 1; otherwise 0
   inputs: pkcd [cytosol] (activates), mtorc1 [cytosol] (activates)
   Mtorc1 or pkcd can each independently activate dum_mtorc1_or_pkcd_stat3_ta [1].
- dum_il6rc_p_or_grb2_vav [cytosol]: level 1 if S_39 = 1 or S_24 = 1; otherwise 0
   inputs: grb2_sos [cytosol] (activates), il6rc_p [cytosol] (activates)
   Grb2_sos or il6rc_p can each activate grb2_sos [1].
- gab1_mem [cytosol]: level 1 if S_39 = 1 or S_6 = 1 and S_75 = 1; otherwise 0
   inputs: pip3 [cytosol] (activates), grb2_sos [cytosol] (activates), erk12 [cytosol] (activates)
   Gab1_mem can be activated by the joint activity of erk12 and pip3. Alternately, Gab1_mem can be activated by grb2_sos [1].
- crp [cytosol]: level 1 if S_58 = 1 and S_38 = 1 and not (S_86 = 1); otherwise 0
   inputs: cfos [cytosol] (activates), stat3_ta [cytosol] (activates), nfkb [extracellular] (inhibits)
   link to IL-1: the transcriptional complex formation of cFOS:STAT3:HNF-1a (hepatocyte nuclear factor 1a) synergistically induces CRP gene expression in response to IL-(1+6) stimulation, whereas NF-?
- mtorc2 [cytosol]: level 1 if S_33 = 1; otherwise 0
   inputs: mtor [extracellular] (activates)
   mTOR activates mtorc2 [1].
- ras_gap [cytosol]: level 1 if S_79 = 1 and not (S_72 = 1); otherwise 0
   inputs: gab1_mem_p [cytosol] (activates), shp2_a [cytosol] (inhibits)
   Ras_gap is activated by gab1_mem_p and deactivated by shp2_a [1].
- p70s6k [cytosol]: level 1 if S_68 = 1 or S_6 = 1 or S_3 = 1; otherwise 0
   inputs: erk12 [cytosol] (activates), akt [cytosol] (activates), mtorc1 [cytosol] (activates)
   Akt, ERK12 and mtorc1 are all activators of p70s6k and are each sufficient for activation [1].
- pi3k [cytosol]: level 1 if S_7 = 1 or S_79 = 1 and not (S_72 = 1); otherwise 0
   inputs: gab1_mem_p [cytosol] (activates), shp2_a [cytosol] (activates), ras [cytosol] (activates)
   Ras can activate PI3K. Alternately, Gab1_mem_p can activate PI3K when SHP2_a is inactive [1].
- socs1 [cytosol]: level 1 if S_38 = 1; otherwise 0
   inputs: stat3_ta [cytosol] (activates)
   Stat3_ta activates SOCS1 [1].
- cfos [cytosol]: level 1 if S_38 = 1; otherwise 0
   inputs: stat3_ta [cytosol] (activates)
   STAT3 activates cFos [1].
- tdum_shp2_il6rc_p [cytosol]: level 1 if S_72 = 1 or S_32 = 1; otherwise 0
   inputs: shp2 [cytosol] (activates), shp2_a [cytosol] (activates)
   Shp2 or shp2_a can each individually activate tdum_shp2_il6rc_p [1] .
- cebpb [cytosol]: level 1 if S_38 = 1 or S_40 = 1; otherwise 0
   inputs: stat3_ta [cytosol] (activates), p38 [cytosol] (activates)
   P38 or Stat3_ta can each independently activate cebpb [1].
- ca [cytosol]: level 1 if S_41 = 1; otherwise 0
   inputs: ip3 [cytosol] (activates)
   IP3 activates Ca [1].
- casp9 [cytosol]: level 1 if not (S_68 = 1) or not (S_68 = 1); otherwise 0
   inputs: akt [cytosol] (inhibits)
   Akt is a negative regulator of CASP9 [1].
- cam_ca [cytosol]: level 1 if S_62 = 1; otherwise 0
   inputs: ca [cytosol] (activates)
   Ca activates cam_ca [1].
- cmyc [cytosol]: level 1 if S_38 = 1; otherwise 0
   inputs: stat3_ta [cytosol] (activates)
   STAT3 activates cMYC [1].
- mk2 [cytosol]: level 1 if S_40 = 1; otherwise 0
   inputs: p38 [cytosol] (activates)
   Mk2 is activated by p38 [1].
- akt [cytosol]: level 1 if S_70 = 1 and S_75 = 1 and S_52 = 1 and not (S_45 = 1 or S_54 = 1); otherwise 0
   inputs: pip3 [cytosol] (activates), mtorc2 [cytosol] (activates), phlpp [extracellular] (inhibits), pdk1 [extracellular] (activates), ship [extracellular] (inhibits)
   PDK1, mTORC2 and PIP3 are all required to activate Akt. PHLPP and SHIP are both inhibitors of Akt and are dominant over the activators [1].
- irs1_py [cytosol]: level 1 if not (S_32 = 1 or S_72 = 1 or S_12 = 1) or not (S_32 = 1 or S_12 = 1 or S_72 = 1); otherwise 0
   inputs: shp2 [cytosol] (inhibits), irs1_ps [cytosol] (inhibits), shp2_a [cytosol] (inhibits)
   IRS1_py is negatively inhibited by irs1_ps, shp2, and shp2_a. Each negative inhibitor is sufficient to deactivate irs1_py [1].
- rac1 [cytosol]: level 1 if S_19 = 1; otherwise 0
   inputs: vav [cytosol] (activates)
   Vav activates Rac1 [1].
- shp2_a [cytosol]: level 1 if S_79 = 1 and S_32 = 1 and not (S_78 = 1 or S_85 = 1); otherwise 0
   inputs: shp2 [cytosol] (activates), ros [extracellular] (inhibits), gab1_mem_p [cytosol] (activates), sirp1a [extracellular] (inhibits)
   Gab1_mem_p and shp2 are both required to activate shp2_a. ROS and sirp1a are both negative regulators and are both dominant over the positive regulators [1].
- fkhr [cytosol]: level 1 if not (S_68 = 1) or not (S_68 = 1); otherwise 0
   inputs: akt [cytosol] (inhibits)
   Akt negatively regulates fkhr [1].
- jak1 [cytosol]: level 1 if not (S_72 = 1 or S_57 = 1 or S_44 = 1 or S_32 = 1) or not (S_44 = 1 or S_32 = 1 or S_72 = 1 or S_57 = 1); otherwise 0
   inputs: socs3 [cytosol] (inhibits), shp2 [cytosol] (inhibits), shp2_a [cytosol] (inhibits), socs1 [cytosol] (inhibits)
   SH2, SH2_a, SOCS1 and SOCS3 are all negative regulators of JAK1 [1].
- pip3 [cytosol]: level 1 if S_56 = 1 and not (S_5 = 1); otherwise 0
   inputs: pten [extracellular] (inhibits), pi3k [cytosol] (activates)
   PI3K activates PIP3, while PTEN inhibits PIP3 and is dominant over PI3K [1].
- gp80m_a [cytosol]: level 1 if S_50 = 1; otherwise 0
   inputs: il6 [extracellular] (activates)
   IL-6 is necessary to activate gp80m_a [1].
- raf1 [cytosol]: level 1 if S_7 = 1; otherwise 0
   inputs: ras [cytosol] (activates)
   Ras activates Raf1 [1].
- gab1_mem_p [cytosol]: level 1 if S_49 = 1 and S_80 = 1; otherwise 0
   inputs: gab1_mem [cytosol] (activates), dum_gab1_kin_or_jak1_gab1_mem_p [cytosol] (activates)
   Gab1_mem_p is activated by the joint activity of gab1_mem and dum_gab1_kin_or_jak1_gab1_mem_p [1].
- dum_gab1_kin_or_jak1_gab1_mem_p [cytosol]: level 1 if S_74 = 1 or S_67 = 1; otherwise 0
   inputs: gab1_kin [extracellular] (activates), jak1 [cytosol] (activates)
   Gab1_kin or jak1 can each independently activate dum_gab1_kin_or_jak1_gab1_mem_p [1].
- stat1_ta [cytosol]: level 1 if S_46 = 1 and S_42 = 1 and not (S_61 = 1 or S_29 = 1); otherwise 0
   inputs: dum_pkcd_camk24_stat1_ta [cytosol] (activates), slim [extracellular] (inhibits), stat1_py [cytosol] (activates), pias1 [extracellular] (inhibits)
   Dum_pkcd_camk24_stat1_ta and stat1_py are both required for activation of stat1_ta. PIAS1 and SLIM are both inhibitors of stat1_ta both are dominant over the activators [1].
- bad [cytosol]: level 1 if not (S_68 = 1) or not (S_68 = 1); otherwise 0
   inputs: akt [cytosol] (inhibits)
   Akt inhibits BAD [1].
- gsk3 [cytosol]: level 1 if not (S_68 = 1) or not (S_68 = 1); otherwise 0
   inputs: akt [cytosol] (inhibits)
   Akt inhibits gsk3 [1].